Relations of Homo sapiens CHKB-CPT1B in Comparative Toxicogenomics Database, through Pathway Commons

CHKB-CPT1B is affected by aflatoxin B1 [PMID 27153756]; all-trans-retinoic acid [PMID 33167477]; aristolochic acid A [PMID 33212167]; cisplatin [PMID 27392435]; doxorubicin [PMID 29803840]; valproic acid [PMID 29154799].